Non-specific DNA;TF Gene;Transcription Regulatory Activity: heterochromatin interaction/binding
Organism: Homo sapiens
Source: Lambert2018, tfcat annot

Members (2):
- MECP2, SMARCB1